Pathway figure: Epigenetic factors in breast cancer therapy
Paper: Epigenetic factors in breast cancer therapy. Runjhun Mathur, et al. Front Genet. 2022;13:886487. PMC9539821, F2
Candidate Homo sapiens genes, from OCR of the figure and alias matching: DKK3, CDH1, CTNNB1, GSK3B, APC

Caption: Wnt Signalling Pathway: DKK3 binds to LRP, a WNT pathway coactivator of Frizzled, in normal mammary epithelial cells, preventing the pathway from being activated in the presence of the WNT ligand. In the absence of WNT activation, E-Cadherin binds to cytoplasmic -catenin, which is destroyed by GSK3. The DKK3 promoter, on the other hand, is hypermethylated in breast cancer, resulting in its downregulation. LRP can coactivate Frizzled in the presence of the WNT ligand in the absence of DKK3, resulting in phosphorylation of DSH, which prevents GSK3 from degrading -catenin.
